CXCL12 stimulates expression of connective tissue growth factor
MEKK1, JNK, and SMAD3 mediate CXCL12-stimulated connective tissue growth factor expression in human lung fibroblasts. Chien-Huang Lin, et al. J Biomed Sci. 2018;25:19. PMC5833071, F7

Graphic brief shows that how signal pathway of CXCL12 stimulates expression of connective tissue growth factor (CTGF) in human lung fibroblasts. It was previously revealed that the Rac1/extracellular signal-regulated kinase (ERK)-dependent activator protein (AP)-1 pathway participated in CXCL12-caused expression of CTGF in WI-38 cells. In this report, CXCL12 also activated the mitogen-activated protein kinase kinase kinase 1 (MEKK1) signaling pathway, which turned on c-Jun N-terminal kinase (JNK) and SMAD3 activation and finally caused expression of CTGF in human lung fibroblasts (WI-38)

Candidate Homo sapiens genes, from OCR of the figure and alias matching: CXCL12, CXCR4, RAC1, SMAD3
Candidate Mus musculus genes, from OCR of the figure and alias matching: Cxcl12, Cxcr4, Rac1, Smad3
